ZNF684 (Homo sapiens): relations recorded in Comparative Toxicogenomics Database
Gene-to-gene relations here were derived automatically, often by joining two papers through a shared chemical. They need not mean that one gene acts on the other.

ZNF684 has its state changed by AQP7 [PMID 11972053, 32406909]; AQP9 [PMID 11972053, 19341753, 32406909]; AS3MT [PMID 28537708, 32406909]; CTSL [PMID 23968587, 32406909]; GSTO1 [PMID 16930657, 32406909]; PNP [PMID 12928150, 19248796, 32406909]; SLCO1B1 [PMID 16479312, 32406909].
ZNF684 is affected by 2,3,7,8-tetrachlorodibenzodioxine [PMID 22574217]; Arsenic [PMID 25304211]; Resveratrol [PMID 23557933]; aflatoxin B1 [PMID 27153756]; arsenite(3-) [PMID 32406909]; butanal [PMID 26079696]; copper(II) sulfate [PMID 19549813]; cyclosporin A [PMID 25562108]; ethyl methanesulfonate [PMID 23649840]; formaldehyde [PMID 23649840]; hydroquinone [PMID 31256213]; methyl methanesulfonate [PMID 23649840]; perfluorooctane-1-sulfonic acid [PMID 27153767]; quercetin [PMID 21632981, 30152185]; sunitinib [PMID 31533062]; valproic acid [PMID 28001369]; vorinostat [PMID 27188386]; zoledronic acid [PMID 24714768].
ZNF684 is in a complex with G3BP1.